Turbulent (oscillatory, disturbed) flow shear stress activates signaling by PIEZO1 and integrins in endothelial cells

Organism: Homo sapiens
Source: Reactome R-HSA-9860927; GO: vascular endothelial cell response to oscillatory fluid shear stress (GO:0097706)

Parent pathway: Response of endothelial cells to shear stress

Both turbulent (disturbed) flow and low laminar flow across epithelial cells initiate an inflammatory response that causes atherosclerosis (reviewed in Rahaman et al. 2023, Tamargo et al. 2023, Wang et al. 2023). In vivo, this process makes curved and branched regions of arteries especially prone to atherosclerosis.
In endothelial cells, fluid flow is sensed by mechanoresponsive membrane-localized PIEZO1 channels, which open and cause an influx of cations including calcium ions (Ca2+) (inferred from the mouse homolog in Conte et al. 2010). Intracellular Ca2+ activates the protease complex Calpain2, which cleaves Vinculin (VCL), a component of the peripheral cytoskeleton located between integrins and actin fibers (Miyazaki et al. 2007, 2010). Turbulent flow across endothelial cells also causes release of ATP by an uncharacterized mechanism (Albarrán-Juárez et al. 2018).
Through an uncharacterized PIEZO1-dependent mechanism, the phosphatase PTPN1 (PTP1B) is activated to dephosphorylate Annexin-2 (ANXA2), which relocalizes with integrins (ITGA5:ITGB1) to lipid rafts in the cell membrane (Zhang et al. 2020). The integrins recruit the phosphodiesterase PDE4D5 and the phosphatase PP2A, which activates PDE4D5 by dephosphorylating serine-715 and activates YAP1 by dephosphorylating serine-127 (inferred from mouse homologs in Yun et al. 2016). Activated PDE4D5 hydrolyzes cAMP and thereby increases inflammation. YAP1 is phosphorylated by ABL1 on tyrosine-407 and transits to the nucleus to activate pro-inflammatory genes (Li et al. 2019).
The kinase PTK2 (focal adhesion kinase, FAK) is phosphorylated, likely through autophosphorylation, and then activates pro-inflammatory NF-κB signaling through phosphorylation of CHUK (IKKA) (Dwyer et al. 2015) and RELA (Albarrán-Juárez et al. 2018). IKBKE is phosphorylated by an uncharacterized mechanism and phosphorylates STAT1, which dimerizes and transits to the nucleus to activate pro-inflammatory genes such as NLRP3 (Lv et al. 2024).
Evidence (PubMed): 37615786, 37225873, 37163659, 38315275, 30629551, 25798060, 30194266, 20813920, 27595237, 19752040, 32673515, 17596297

Steps in order:

Reaction 1: PIEZO1 trimer passively transports cations across the plasma membrane according to their electrochemical gradients
PIEZO1 is a non-selective cation channel that passively transports Ca2+, K+, Mg2+, and Na+ ions across the plasma membrane in response to mechanical force applied to the membrane (Albuisson et al. 2013, Andolfo et al. 2013, and inferred from the mouse homolog). In resting, polarized cells, opening of PIEZO1 channels initiates an influx of Ca2+ and Na+ ions and an efflux of K+ ions. PIEZO1 forms trimers with a central channel and three blades that protrude in the plane of the membrane (inferred from the mouse homolog). The PIEZO1 trimer is not flat in the plane of the membrane, but rather forms a dome (inferred from the mouse homolog). Application of force to the membrane opens the central channel of the PIEZO1 trimer, likely through lateral tension on the membrane that deforms the PIEZO1 dome (inferred from the mouse homolog). In mouse osteocytes, Piezo1 is colocalized with Gja1 (Connexin 43) at the plasma membrane and the colocalization increases as Piezo1 is stimulated by force (Zeng et al. 2022).
Reaction: Ca2+ [extracellular region] + Na+ [extracellular region] + K+ [cytosol] → Ca2+ [cytosol] + K+ [extracellular region] + Na+ [cytosol]
Enzyme or catalyst: PIEZO1 trimer [plasma membrane], mechanosensitive monoatomic cation channel activity
Where:
  PIEZO1 trimer = complex of 3 PIEZO1
Evidence (PubMed): 23695678, 36457052, 23479567
Leads to: step 2, step 17, step 3
Leads on, in another pathway, to: Pannexin1 (PANX1) channel in a complex with P2RX7 transports ATP from the cytosol to the extracellular region (in Mechanical load activates signaling by PIEZO1 and integrins in osteocytes); Pannexin-1 (PANX1) channel transports ATP from the cytosol to the extracellular region (in High laminar flow shear stress activates signaling by PIEZO1 and PECAM1:CDH5:KDR in endothelial cells); CaV3.2 (CACNA1H:CACNA2D1:CACNB1,2,3:CACNG7) transports calcium from the extracellular region to the cytosol (in Mechanical load activates signaling by PIEZO1 and integrins in osteocytes); Activation of AKT1 by shear stress in osteocytes (in Mechanical load activates signaling by PIEZO1 and integrins in osteocytes); Secretion of ADM (Adrenomedullin) (in High laminar flow shear stress activates signaling by PIEZO1 and PECAM1:CDH5:KDR in endothelial cells); Phosphorylation of PDPK1 on serine-241 (in High laminar flow shear stress activates signaling by PIEZO1 and PECAM1:CDH5:KDR in endothelial cells); MMP14 translocates from the Golgi membrane to the plasma membrane (in High laminar flow shear stress activates signaling by PIEZO1 and PECAM1:CDH5:KDR in endothelial cells); Calcium binds calmodulin (in Inactivation, recovery and regulation of the phototransduction cascade)

Reaction 2: PTPN1 (PTP1B) dephosphorylates tyrosine-24 of ANXA2 (Annexin-2)
PTPN1 (PTP1B) interacts with Annexin A2 (Ye et al. 2021) and dephosphorylates tyrosine-24 of Annexin A2 (ANXA2) (Zhang et al. 2020) in response to turbulent flow across endothelial cells. Serine-26 of ANXA2 remains phosphorylated (Zhang et al. 2020). Activation of the mechanosensitive cation channel PIEZO1 is required for dephosphorylation of ANXA2 (Zhang et al. 2020). PTPN1 may be activated by calcium-dependent cleavage by calpain (Frangioni et al. 1993, de Jong et al. 2014).
Reaction: p-Y24,S26-ANXA2 + H2O → Pi + p-S26-ANXA2
Location: cytosol
Enzyme or catalyst: PTPN1, protein tyrosine phosphatase activity (EC 3.1.3.48)
Activated by: Ca2+
Where:
  p-Y24,S26-ANXA2: with O4'-phospho-L-tyrosine at 24, O-phospho-L-serine at 26
  p-S26-ANXA2: with O-phospho-L-serine at 26
Evidence (PubMed): 8223493, 32673515, 25083990
Leads to: step 3

Reaction 3: p-S26-ANXA2 binds integrin alpha5:beta1 at the plasma membrane
Annexin A2 (ANXA2) dephosphorylated on tyrosine-24 binds the integrin alpha5 (ITGA5) subunit of the integrin alpha5:integrin beta1 (ITGA5:ITGB1) dimer (Zhang et al. 2020). ANXA2 also binds phospholipids of the plasma membrane in a calcium-dependent manner (Rescher et al. 2004). As a result of the ANXA2-integrin interaction, ITGA5:ITGB1 moves into lipid rafts enriched in cholesterol and phosphoinositol-4,5-bisphosphate (Zhang et al. 2020).
Reaction: Ca2+ [cytosol] + ITGA5:ITGB1 [plasma membrane] + p-S26-ANXA2 [cytosol] → p-S26-ANXA2:ITGA5:ITGB1:Ca2+ [plasma membrane]
Where:
  ITGA5:ITGB1 = complex of ITGB1, ITGA5
  p-S26-ANXA2:ITGA5:ITGB1:Ca2+ = complex of Ca2+, ITGA5:ITGB1, p-S26-ANXA2
Evidence (PubMed): 15226372, 32673515
Leads to: step 4

Reaction 4: p-S26-ANXA2:integrin alpha5:integrin beta1 (p-S26-ANXA2:ITGA5:ITGB1) binds fibronectin (FN1) matrix
The integrin alpha5:integrin beta1 heterodimer (ITGA5:ITGB1) in an activated conformation and in a complex with Annexin A2 (ANXA2) binds extracellular fibronectin matrix (Li et al. 2019, Zhang et al. 2020, also inferred from bovine homologs). Integrin signaling proceeds by a three step process: first, inside-out signaling transmits a signal from within the cell to activate a conformational change in integrins so that their ligand-binding domains become exposed, the integrins then bind ligands, and finally outside-in signaling transmits the effect of ligand binding to intracellular transducers (reviewed in Anderson et al. 2014).
Reaction: Fibronectin matrix [extracellular region] + p-S26-ANXA2:ITGA5:ITGB1:Ca2+ [plasma membrane] → p-S26-ANXA2:ITGA5:ITGB1:Ca2+:fibronectin [plasma membrane]
Where:
  p-S26-ANXA2:ITGA5:ITGB1:Ca2+:fibronectin = complex of Ca2+, Fibronectin matrix, ITGA5:ITGB1, p-S26-ANXA2
Evidence (PubMed): 28510180, 30629551, 32673515
Leads to: step 5, step 11, step 14

Reaction 5: p-S715-PDE4D5 binds p-S26-ANXA2:integrin alpha5:integrin beta1:fibronectin (p-S26-ANXA2:ITGA5:ITGB1:fibronectin)
Phosphodiesterase 4D isoform 5 (PDE4D5) binds integrin alpha5 (ITGA5) in a complex with integrin beta1 (ITGB1), Annexin A2 (ANXA2), and extracellular fibronectin matrix. ITGA5:ITGB1 is activated by intracellular ANXA2 and binds fibronectin in response to turbulent flow across endothelial cells. PDE4D5 hydrolyzes anti-inflammatory cAMP and thereby promotes inflammation under specific cellular environments.
Reaction: p-S715-PDE4D5:Zn2+:Mg2+ [cytosol] + p-S26-ANXA2:ITGA5:ITGB1:Ca2+:fibronectin [plasma membrane] → p-S26-ANXA2:p-S715-PDE4D5:ITGA5:ITGB1:fibronectin [plasma membrane]
Where:
  p-S715-PDE4D5:Zn2+:Mg2+ = complex of p-S715-PDE4D5, Mg2+, Zn2+
  p-S715-PDE4D5: with O-phospho-L-serine at 715
  p-S26-ANXA2:p-S715-PDE4D5:ITGA5:ITGB1:fibronectin = complex of Ca2+, p-S715-PDE4D5:Zn2+:Mg2+, Fibronectin matrix, ITGA5:ITGB1, p-S26-ANXA2
Leads to: step 6

Reaction 6: PPP2R2A binds p-S715-PDE4D5 in p-S26-ANXA2:p-S715-PDE4D5:ITGA5:ITGB1:fibronectin
In response to turbulent flow across endothelial cells, PPP2R2A (B55α), a regulatory subunit of the PP2A phosphatase complex, binds the N-terminal domain of the phosphodiesterase PDE4D in a complex with integrin alpha5 and integrin beta1 (ITGA5:ITGB1) bound to fibronectin matrix (inferred from bovine homologs).
Reaction: PPP2R2A [cytosol] + p-S26-ANXA2:p-S715-PDE4D5:ITGA5:ITGB1:fibronectin [plasma membrane] → p-S26-ANXA2:PPP2R2A:p-S715-PDE4D5:ITGA5:ITGB1:fibronectin [plasma membrane]
Where:
  p-S26-ANXA2:PPP2R2A:p-S715-PDE4D5:ITGA5:ITGB1:fibronectin = complex of PPP2R2A, Ca2+, Fibronectin matrix, p-S715-PDE4D5:Zn2+:Mg2+, ITGA5:ITGB1, p-S26-ANXA2
Leads to: step 7

Reaction 7: PPP2CA and PPP2R1A,B bind PPP2R2A in p-S26-ANXA2:p-S715-PDE4D5:ITGA5:ITGB1:fibronectin
The PP2A phosphatase complex, including the catalytic subunit PPP2CA, assembles on the PPP2R2A subunit bound to the phosphodiesterase PDE4D that is in a complex with integrin alpha5 and integrin beta1 (ITGA5:ITGB1) bound to extracellular fibronectin matrix (inferred from bovine homologs). Assembly of the PP2A complex requires PDE4D and is enhanced by fibronectin (inferred from bovine homologs).
Reaction: PPP2CA [cytosol] + p-S26-ANXA2:PPP2R2A:p-S715-PDE4D5:ITGA5:ITGB1:fibronectin [plasma membrane] + PP2A-subunit A [cytosol] → p-S26-ANXA2:PP2A:p-S715-PDE4D5:ITGA5:ITGB1:fibronectin [plasma membrane]
Where:
  PP2A-subunit A = any of PPP2R1A, PPP2R1B
  p-S26-ANXA2:PP2A:p-S715-PDE4D5:ITGA5:ITGB1:fibronectin = complex of Ca2+, Fibronectin matrix, p-S715-PDE4D5:Zn2+:Mg2+, PP2A (PPP2CA:PPP2R2A:PPP2R1A,B), ITGA5:ITGB1, p-S26-ANXA2
  PP2A (PPP2CA:PPP2R2A:PPP2R1A,B) = complex of PPP2R2A, PPP2CA, PP2A-subunit A
Leads to: step 9, step 8

Reaction 8: PP2A dephosphorylates serine-127 of YAP1
Interaction between integrin alpha5 (ITGA5) and fibronectin acts through an uncharacterized mechanism to cause protein phosphatase PP2A to dephosphorylate serine-127 of YAP1 (Yun et al. 2019, Jiang et al. 2021). Phosphoserine-127 causes YAP1 to be retained in the cytosol and its dephosphorylation allows YAP1 to transit to the nucleus.
Reaction: p1-YAP1 + H2O → YAP1 + Pi
Location: cytosol
Enzyme or catalyst: p-S26-ANXA2:PP2A:p-S715-PDE4D5:ITGA5:ITGB1:fibronectin [plasma membrane], protein serine/threonine phosphatase activity (active unit: PPP2CA) (EC 3.1.3.16)
Where:
  p1-YAP1: with O-phospho-L-serine at 127
Evidence (PubMed): 17974916, 34055807, 31408443
Leads to: step 12

Reaction 9: PP2A dephosphorylates serine-715 of PDE4D5 in p-S715-PDE4D5:integrin alpha5:integrin beta1:fibronectin
Interaction between integrin alpha5 (ITGA5) and fibronectin causes ITGA5 to recruit p-S715-PDE4D5, which then binds the PPP2R2A (B55alpha) subunit of the protein phosphatase PP2A (PPP2CA:PPP2R2A:PPP2R1A,B) (inferred from bovine homologs). The PPP2CA subunit of PP2A subsequently binds PPP2R2A and dephosphorylates serine-715 of PDE4D5 (inferred from bovine homologs). Dephosphorylation of PDE4D5 is thought to increase its phosphodiesterase activity, which causes hydrolysis of cAMP. Cyclic AMP is anti-inflammatory due to its enhancement of PKA activity (Funk et al. 2010), therefore PDE4D5 appears to be pro-inflammatory.
Reaction: p-S26-ANXA2:PP2A:p-S715-PDE4D5:ITGA5:ITGB1:fibronectin [plasma membrane] + H2O [cytosol] → Pi [cytosol] + p-S26-ANXA2:PP2A:PDE4D5:ITGA5:ITGB1:fibronectin [plasma membrane]
Enzyme or catalyst: p-S26-ANXA2:PP2A:p-S715-PDE4D5:ITGA5:ITGB1:fibronectin [plasma membrane], protein serine/threonine phosphatase activity (active unit: PPP2CA) (EC 3.1.3.16)
Where:
  p-S26-ANXA2:PP2A:PDE4D5:ITGA5:ITGB1:fibronectin = complex of Fibronectin matrix, PP2A (PPP2CA:PPP2R2A:PPP2R1A,B), PDE4D5:Zn2+:Mg2+, ITGA5:ITGB1, p-S26-ANXA2
  PDE4D5:Zn2+:Mg2+ = complex of Mg2+, PDE4D5, Zn2+
Evidence (PubMed): 20224042
Leads to: step 10

Reaction 10: PDE4D5 in p-S26-ANXA2:PP2A:PDE4D5:ITGA5:ITGB1:fibronectin hydrolyzes cAMP to yield AMP
As assayed by the activation of CREB by cAMP, PDE4D5, in a complex with integrins and fibronectin (PDE4D5:ITGA5:ITGB1:fibronectin), hydrolyzes cAMP to yield AMP and hence reduces activation of CREB (inferred from bovine homologs). Cyclic AMP acting via PKA is anti-inflammatory (Funk et al. 2010), therefore PDE4D5 acts to increase inflammation.
Reaction: cAMP + H2O → AMP
Location: cytosol
Enzyme or catalyst: p-S26-ANXA2:PP2A:PDE4D5:ITGA5:ITGB1:fibronectin [plasma membrane], 3',5'-cyclic-AMP phosphodiesterase activity (active unit: PDE4D5) (EC 3.1.4.53)
Where:
  cAMP = 3',5'-cyclic AMP(1-)
Evidence (PubMed): 20224042

Reaction 11: Phosphorylation of ABL1 on tyrosine-393 in response to oscillatory shear stress
Through an uncharacterized mechanism, oscillatory shear stress and the binding of integrin apha5:integrin beta1 (ITGA5:ITGB1) to fibronectin matrix cause ABL to be phosphorylated on tyrosine-393 of the reference isoform, which corresponds to tyrosine-412 of isoform 2 (Li et al. 2019).
Reaction: ABL1 + ATP → p-Y393-ABL1
Location: cytosol
Activated by: p-S26-ANXA2:ITGA5:ITGB1:Ca2+:fibronectin [plasma membrane]
Where:
  p-Y393-ABL1: with O4'-phospho-L-tyrosine at 393
Evidence (PubMed): 30629551
Leads to: step 12

Reaction 12: p-Y393-ABL1 phosphorylates tyrosine-407 of YAP1
During turbulent flow across endothelial cells, ABL1 is activated by phosphorylation of tyrosine-393 (tyrosine-412 of isoform 2) and then phosphorylates YAP1 on tyrosine-407 (Levy et al. 2008, Li et al. 2019). Phosphorylation of YAP1 requires engagement of integrin alpha5 (ITGA5) with fibronectin (Li et al. 2019).
Reaction: YAP1 → p-Y407-YAP1
Location: cytosol
Enzyme or catalyst: p-Y393-ABL1, protein tyrosine kinase activity (EC 2.7.10.2)
Where:
  p-Y407-YAP1: with O4'-phospho-L-tyrosine at 407
Evidence (PubMed): 30629551, 18280240
Leads to: step 13

Reaction 13: p-Y407-YAP1 translocates from the cytosol to the nucleoplasm
In response to turbulent flow across endothelial cells, YAP1 is phosphorylated on tyrosine-407 (Li et al. 2019) and transits to the nucleus (Wang et al. 2016, Li et al. 2019, Nakajima et al. 2017). The phosphorylation and nuclear localization require interaction between integrin alpha5 (ITGA5) on endothelial cells and extracellular fibronectin, a stiff extracellular matrix (Dupont et al. 2011, Li et al. 2019). Within the nucleus, YAP1 interacts with TEAD proteins at promoters to activate transcription.
Reaction: p-Y407-YAP1 [cytosol] → p-Y407-YAP1 [nucleoplasm]
Evidence (PubMed): 28350986, 21654799, 30629551, 27671657

Reaction 14: Phosphorylation of PTK2 (FAK) on tyrosine-397 in response to turbulent blood flow
Binding of integrin alpha5:beta1 to extracellular fibronectin matrix causes the phosphorylation of PTK2 (FAK) on tyrosine-397 through an uncharacterized mechanism (Albarrán-Juárez et al. 2018, also inferred from mouse and bovine endothelial cells in Petzold et al. 2009). Annexin A2, presumably in a complex with integrin alpha5:beta1, is also required for phosphorylation of PTK2 (Zhang et al. 2020).
Within focal adhesions, PTK2 is capable of interacting with phosphoinositol-4.5-bisphosphate, paxillin, talin, beta integrins, and SRC (reviewed in Le Coq et al. 2022). PTK2 can transautophosphorylate serine-397 (Schaller et al. 1994, and inferred from the chicken homolog in Acebrón et al. 2020) and phosphoserine-397 recruits the kinase SRC (Schaller et al. 1994).
During acute initial exposure to laminar shear stress, integrin alphaV:integrin beta3 (ITGAV:ITGB3) enhances phosphorylation of PTK2, but integrin alpha5:integrin beta1 (ITGA5:ITGB1) has no effect.
Reaction: PTK2 + ATP → p-Y397-PTK2 + ADP
Location: cytosol
Activated by: Integrin alphaVbeta3 [plasma membrane] | p-S26-ANXA2:ITGA5:ITGB1:Ca2+:fibronectin [plasma membrane]
Where:
  p-Y397-PTK2: with O4'-phospho-L-tyrosine at 397
  Integrin alphaVbeta3 = complex of ITGB3, ITGAV(31-1048)
Evidence (PubMed): 19587216, 36239192, 32779739, 26212910, 30194266, 32673515, 7509446
Leads to: step 15, step 16

Reaction 15: p-Y397-PTK2 (FAK) phosphorylates CHUK (IKKA)
PTK2 (FAK) is activated by integrin signaling and phosphorylates CHUK (IKKA) to initiate NF-kB signaling during the response of endothelial cells to turbulent flow (Albarrán-Juárez et al. 2018). In the cytosol, phospho-CHUK phosphorylates inhibitors of NF-kB transcription factors (Régnier et al. 1997), resulting in the proteolysis of the inhibitors and transit of the NF-kB transcription factors to the nucleus where they activate pro-inflammatory genes and thereby promote atherosclerosis.
Reaction: 2 ATP + CHUK:IKBKB:IKBKG → 2 ADP + p-Y187,Y198-CHUK:IKBKB:IKBKG
Location: cytosol
Enzyme or catalyst: p-Y397-PTK2, protein tyrosine kinase activity (EC 2.7.10.2)
Where:
  CHUK:IKBKB:IKBKG = complex of CHUK, IKBKG, IKBKB
  p-Y187,Y198-CHUK:IKBKB:IKBKG = complex of p-Y187,Y198-CHUK, IKBKG, IKBKB
  p-Y187,Y198-CHUK: with O4'-phospho-L-tyrosine at 187, O4'-phospho-L-tyrosine at 198
Evidence (PubMed): 25798060, 30194266, 9244310
Leads to: step 16

Reaction 16: PTK2 (FAK) and Gq/11 enhance the degradation of NFKBIA (IkBalpha), phosphorylation of RELA (p65) on serine-536, and translocation of p-S536-RELA:NFKB1 (p65:p50) to the nucleus
Turbulent (disturbed) flow across endothelial cells activates NF-kB signaling by an incompletely characterized mechanism (Albarrán-Juárez et al. 2018, Nakayama et al. 2020). Canonical NF-kB signaling is initiated in the cytosol by IKK proteins (CHUK, IKBKB, IKBKE) which phosphorylate inhibitors, NFKBIA (IKBalpha) or IKBKB (IkBbeta), resulting in their ubiquitination and degradation. NF-kB transcription factor complexes such as RELA:NFKB1 (p65:p50) are then released to transit to the nucleus (reviewed in Zhang et al. 2017).
Unlike laminar flow, turbulent flow activates integrins, which activate PTK2 (FAK) and this together with Gq/11 G protein signaling are required for activation of NF-kB (Albarrán-Juárez et al. 2018, Nakayama et al. 2020). Gq/11 signaling may originate from activation of the P2RY2 purine receptor by ATP released from endothelial cells (Albarrán-Juárez et al. 2018). Activated (phosphorylated) PTK2 has been shown to phosphorylate the NF-KB activator CHUK (IKKalpha, IKKA) on tyrosines 187 and 198 and this phosphorylation enhances both canonical and non-canonical NF-KB signaling (Dwyer et al. 2015); however, the kinase specificities of p-Y187,Y198-CHUK were not profiled. PTK2 is not required for degradation of the NF-kB inhibitor NFKBIA (IkBalpha) (inferred from mouse and bovine cells in Petzold et al. 2009).
Phosphorylation of RELA on serine-536 is also observed in response to disturbed flow (Albarrán-Juárez et al. 2018, Nakayama et al. 2020, inferred from mouse and bovine cells in Petzold et al. 2009) and in response to acute early laminar flow (Chen et al. 2015). PIEZO1, P2RY2 (P2Y2), G alpha subunits Gq/11, and integrin ITGA5 are required for phosphorylation of serine-536 (Albarrán-Juárez et al. 2018). The IKK subunit IKBKB (IKKB, IKKbeta) is known to phosphorylate RELA on serine-536 (Sakurai et al. 1999, inferred from mouse homologs in Yang et al. 2003); however, this has not been demonstrated in endothelial cells exposed to disturbed flow (Yang et al. 2003). In TNF signaling, phosphorylation of RELA on serine-536 precedes, and is required for ubiquitination of CHUK (Hu et al. 2005).
Reaction: IkB(alpha):NF-kB complex [cytosol] → p-S536-RELA:NFKB1(1-433) [nucleoplasm]
Activated by: G-protein alpha (q/11) [plasma membrane] | p-Y397-PTK2 [cytosol] | p-Y187,Y198-CHUK:IKBKB:IKBKG [cytosol]
Where:
  IkB(alpha):NF-kB complex = complex of NFKBIA, NF-kB complex
  NF-kB complex = complex of NFkB1 p50, RELA
  p-S536-RELA:NFKB1(1-433) = complex of p-S536-RELA, NFkB1 p50
  p-S536-RELA: with O-phospho-L-serine at 536
  G-protein alpha (q/11) = any of GNA11, GNAQ
Evidence (PubMed): 19587216, 28086098, 12759443, 10521409, 33268595, 16163708, 26212910, 25798060, 30194266

Reaction 17: Ca2+ activates Calpain2 (m-Calpain)
Calpain2 (m-Calpain, CAPN2:CAPNS) is a heterodimeric protease complex containing a large, catalytic subunit (CAPN2) and a small subunit (CAPNS) (Schád et al. 2002). Calpain2 is activated by millimolar concentrations of calcium ions in vitro and micromolar concentrations in vivo (reviewed in Zhang et al. 2017). Calpain2 binds several calcium ions (Hata et al. 2001, Hanna et al. 2008, inferred from the porcine homolog in Lin et al. 1997) and calcium bound to a negatively charged loop of CAPN2 is believed to cause a change in conformation that brings the subdomains of the catalytic center together (Strobl et al. 2000, Hata et al. 2001, Reverter et al. 2001, inferred from the rat homolog in Hosfield et al. 1999). The protease activity of Calpain2 is activated in endothelial cells during laminar flow shear stress (Miyazaki et al. 2007) and during turbulent flow shear stress (Miyazaki et al. 2010).
Reaction: 7 Ca2+ [cytosol] + Calpain2 [cytosol] → Calpain2:Ca2+ [plasma membrane]
Where:
  Calpain2 = complex of CAPN2, calpain small subunits 1 and 2
  calpain small subunits 1 and 2 = any of CAPNS1, CAPNS2
  Calpain2:Ca2+ = complex of 7 Ca2+, CAPN2, CAPNS1,CAPNS2
  CAPNS1,CAPNS2 = any of CAPNS1, CAPNS2
Evidence (PubMed): 10601010, 10639123, 19020623, 11517928, 11470267, 28366876, 9228946, 19752040, 11853546, 17596297
Follows, from another pathway: TRPV4 tetramer:CALM1:Ca2+ transports calcium ions (Ca2+) from the extracellular region to the cytosol (in High laminar flow shear stress activates signaling by PIEZO1 and PECAM1:CDH5:KDR in endothelial cells)
Leads to: step 18
Leads on, in another pathway, to: Calpain2 (m-Calpain) cleaves TLN1 (Talin-1) (in High laminar flow shear stress activates signaling by PIEZO1 and PECAM1:CDH5:KDR in endothelial cells)

Reaction 18: Calpain2 (m-Calpain, CAPN2:CAPNS:Ca2+) cleaves VCL (Vinculin)
Calpain2 (m-Calpain, CAPN2:CAPNS:Ca2+) activated by cytosolic calcium in response to laminar flow shear stress (Miyazaki et al. 2007) or turbulent flow shear stress (Miyazaki et al. 2010) cleaves the cytoskeletal protein Vinculin (VCL) at an unknown site to produce a 95 kDa fragment.
Reaction: VCL(1-1134) → Vinculin (VCL)
Location: cytosol
Enzyme or catalyst: Calpain2:Ca2+ [plasma membrane], calcium-dependent cysteine-type endopeptidase activity (active unit: CAPN2) (EC 3.4.22.53, 3.4.22.52, 3.4.22.54)
Evidence (PubMed): 19752040, 17596297

Reaction 19: Phosphorylation of IKBKE on serine-172 in response to low shear stress
Low shear stress, which acts similarly to oscillating shear stress, occurs at inner curves and bifurcations of blood vessels where it causes phosphorylation of IKBKE (IKKepsilon) on serine-172 by an uncharacterized mechanism (Zhu et al. 2021, Lv et al. 2024). Phosphorylated IKBKE participates in inflammation and atherosclerosis, as demonstrated by a knockdown of IKBKE in mice that resulted in a substantial reduction in atherosclerotic lesions (Lv et al. 2024).
Reaction: IKBKE:IKBKE + 2 ATP → 2 ADP + p-S172-IKBKE homodimer
Location: cytosol
Where:
  IKBKE:IKBKE = complex of 2 IKBKE
  p-S172-IKBKE homodimer = complex of 2 p-S172-IKBKE
  p-S172-IKBKE: with O-phospho-L-serine at 172
Evidence (PubMed): 38315275, 33370582
Leads to: step 20

Reaction 20: Phosphorylation of STAT1 on tyrosine-701 is enhanced by p-S172-IKBKE
Phosphorylated IKBKE (IKKepsilon) positively regulates the phosphorylation of STAT1 on tyrosine-701 in response to low shear flow stress (Zhu et al. 2020, Lv et al. 2024). IKBKE is a serine kinase (Tenoever et al. 2007) rather than a tyrosine kinase, therefore the effect of IKBKE on tyrosine phosphorylation of STAT1 is probably indirect.
Reaction: STAT1 + ATP → ADP + p-Y701-STAT1(2-750)
Location: cytosol
Activated by: p-S172-IKBKE homodimer
Where:
  p-Y701-STAT1(2-750): with O4'-phospho-L-tyrosine at 701
Evidence (PubMed): 38315275, 32037480, 17332413
Leads to: step 21

Reaction 21: p-Y701-STAT1 dimerizes
Phosphorylated Signal transducer and activator of transcription 1-alpha/beta (STAT1) homodimerizes (Wenta et al. 2008). Following IL9 induced STAT activation, homodimers of tyrosine phosphorylated STAT1 have been identified (Bauer et al. 1998).
Reaction: 2 p-Y701-STAT1(2-750) → p-Y-STAT1 dimer
Location: cytosol
Where:
  p-Y-STAT1 dimer = complex of 2 p-Y701-STAT1(2-750)
Evidence (PubMed): 9535918, 18591661
Follows, from another pathway: IL9:p-Y407-IL9R:JAK1:IL2RG:p-904,939-JAK3:p-Y705-STAT3 dissociates from p-Y-STAT1, p-Y705-STAT3, p-STAT5 (in Interleukin-9 signaling)
Leads to: step 22

Reaction 22: p-Y701-STAT1 dimer translocates from the cytosol to the nucleus
After phosphorylation on tyrosine-701, STAT1 forms an antiparallel dimer which exposes its nuclear import signal, causing translocation into the nucleus (Sekimoto et al. 1997, reviewed in McBride and Reich 2003). STAT1 is phosphorylated and imported into the nucleus in response to low-shear stress, a form of turbulent flow across endothelial cells (Lv et al. 2024).
Reaction: p-Y-STAT1 dimer [cytosol] → 2xp-Y-STAT1 [nucleoplasm]
Where:
  2xp-Y-STAT1 = complex of 2 p-Y701-STAT1(2-750)
Evidence (PubMed): 9384585, 38315275, 12915721
Leads to: step 23
Leads on, in another pathway, to: STAT1 dimer binding to CD274 gene (in Regulation of PD-L1(CD274) transcription)

Reaction 23: p-Y701-STAT1 binds the NLRP3 gene
Phosphorylated STAT1 binds two sites in the NLRP3 promoter: one site is 750-764 bp upstream and the other site is 832-842 bp upstream of the transcription start site (Lv et al. 2024). Phosphorylated STAT1 enhances expression of NLRP3, a sensory subunit of the NLRP3 inflammasome complex that regulates secretion of cytokines (reviewed in Kodi et al. 2024).
Reaction: NLRP3 gene + 2 2xp-Y-STAT1 → p-Y701-STAT1:NLRP3 gene
Location: nucleoplasm
Where:
  p-Y701-STAT1:NLRP3 gene = complex of NLRP3 gene, 2 2xp-Y-STAT1
Evidence (PubMed): 38421496, 38315275

Members (30): ABL1, ANXA2, CAPN2, CAPNS1, CAPNS2, CHUK, GNA11, GNAQ, IKBKB, IKBKE, IKBKG, ITGA5, ITGAV, ITGB1, ITGB3, NFKB1, NFKBIA, NLRP3, PDE4D, PIEZO1, PPP2CA, PPP2R1A, PPP2R1B, PPP2R2A, PTK2, PTPN1, RELA, STAT1, VCL, YAP1